Organogenesis and Somatic Embryogenesis by Ethylene: An Overview
Modulation of Organogenesis and Somatic Embryogenesis by Ethylene: An Overview. Mariana Neves, et al. Plants (Basel). 2021 Jun;10(6):1208. PMC8232195, F1

Schematic overview of ethylene biosynthesis and the canonical signaling pathway. Ethylene acts as an inverse agonist, inhibiting its receptors. This inhibition leads to a reduction in CTR1 activity, which allows the set of reactions downstream to occur, culminating in ethylene responses. The different pathways are separated by a dashed line. Inhibition steps are marked with an inhibitory arrow (red). Based on the signaling models of Wang et al. [] and Binder [].
